Regulated entity: SOX5
Type: protein
Organism: Homo sapiens
Identifier: P35711
Protein name: Transcription factor SOX-5

Curated causal relations that act on it:
- MKX (Homeobox protein Mohawk) increases the expression of SOX5 by transcriptional regulation.
  Evidence (PMID 33115953; Homo sapiens, meniscus): MKX is a meniscus-enriched transcription factor. In human meniscus cells, MKX regulates the expression of meniscus marker genes, OA-related genes, and other transcription factors, including Scleraxis (SCX), SRY Box 5 (SOX5), and Runt domain-related transcription factor 2 (RUNX2).